Vesicular inhibitory amino acid transporter (gene SLC32A1, UniProt Q9H598, HMDBP03630, locus 20q11.23); also called GABA and glycine transporter, Solute carrier family 32 member 1, Vesicular GABA transporter, hVIAAT

Organism: Homo sapiens
Type: enzyme
Location: Multi-pass membrane protein; Cytoplasmic vesicle membrane
General function: Amino acid transport and metabolism
Specific function: Involved in the uptake of GABA and glycine into the synaptic vesicles
Domains: Aa_trans (PF01490)

Associated metabolites:
Glycine (PMID 17418495, 17554001, 17652600)

References:
PMID 14702039, PMID 15489334, PMID 11780052, PMID 12031963, PMID 12115694